# MASH1 promoter-coactivator complex

Organism: Homo sapiens
Source: CORUM
Cell line: brain
Purification: chromatin immunoprecipitation assay
Reference: PMID 15607978

Poly(ADP-ribosyl)ation activity of PARP1 is required for dismissal of the TLE1-corepressor complex. Since the authors did not specify histone H3, we used HIST1H3A.

Subunits (9):
- CREBBP (CREB binding lysine acetyltransferase): CREB-binding protein
- H3C1 (H3 clustered histone 1): Histone H3.1
- H4C1 (H4 clustered histone 1): Histone H4
- HES1 (hes family bHLH transcription factor 1): Transcription factor HES-1
- KAT2B (lysine acetyltransferase 2B): Histone acetyltransferase KAT2B
- NONO (non-POU domain containing octamer binding): Non-POU domain-containing octamer-binding protein
- PARP1 (poly(ADP-ribose) polymerase 1): Poly [ADP-ribose] polymerase 1
- POLR2A (RNA polymerase II subunit A): DNA-directed RNA polymerase II subunit RPB1
- SRC (SRC proto-oncogene, non-receptor tyrosine kinase): Proto-oncogene tyrosine-protein kinase Src

Functions: DNA binding; nucleus; regulation of Notch signaling pathway; neuron differentiation; positive regulation of DNA-templated transcription
Drugs: The clinically approved drugs both, dasatinib and bosutinib, are Src/Abl kinase inhibitor drugs and induce anti-inflammatory macrophages by inhibiting the salt-inducible kinases (PMID: 24692691; 25351958). Dasatinib potently inhibits the proliferation of many Triple-negative breast cancer (TNBC) cell lines. Bosutinib reduced the efficacy of Dasatinib in triple-negative breast cancer cell lines (PMID: 24692691).
